Reaction catalysed:
- a 3-oxo-Delta(1)-steroid + A + H2O = a steroid 1,3-dione + AH2
Rhea reactions: a 3-oxo-Delta(1)-steroid + A + H2O = a steroid 1,3-dione + AH2 (RHEA:65848); Delta(1)-dihydrotestosterone + A + H2O = 17beta-hydroxyandrostan-1,3-dione + AH2 (RHEA:65860); 5alpha-androst-1-ene-3,17-dione + A + H2O = 5alpha-androstan-1,3,17-trione + AH2 (RHEA:65864)

This is EC 1.17.99.11, 3-oxo-Delta(1)-steroid hydratase/dehydrogenase.
Class: Oxidoreductases (EC 1.-.-.-) > Acting on CH or CH2 groups (EC 1.17.-.-) > With other acceptors (EC 1.17.99.-)
Comments:
- A molybdenum enzyme.
- The enzyme, characterized from the bacterium Steroidobacter denitrificans, is involved in the anaetrobic degradation of steroids.
- It is specific to 3-oxo-Delta(1)-steroids such as androsta-1-ene-3,17-dione and Delta(1)-dihydrotestosterone and does not act on 3-oxo-Delta(4)-steroids.
